# Pyrantel Drug Metabolism (SMP0130689, PW132357)

Organism: Homo sapiens
Category: Metabolite Pathway / Metabolic

## Description
Pyrantel is a drug that is not metabolized by the human body as determined by current research and biotransformer analysis. Pyrantel passes through the liver and is then excreted from the body mainly through the kidney.

## Proteins
Solute carrier organic anion transporter family member 1B1 (SLCO1B1, Q9Y6L6)

## Compounds and other labels in the diagram
Liver

## References
PMID 29126136, PMID 10358072, PMID 10601278, PMID 10644574